Causal activity model. Organism: Mus musculus.

1. activity of Ggt5 [PMID 34088745]
   is causally upstream of or within step 2 (catabolic process) [PMID 34088745]
2. catabolic process
   input: S-[(2E,6E,10E)-geranylgeranyl]-L-glutathione(1-) [PMID 34088745]
   occurs in: stromal cell [PMID 34088745]
   S-geranylgeranyl-l-glutathione
3. activity of Abcc1 [PMID 34088745]
   is causally upstream of or within step 4 (transport) [PMID 34088745]
4. transport
   input: S-[(2E,6E,10E)-geranylgeranyl]-L-glutathione(1-) [PMID 34088745]
   S-geranylgeranyl-l-glutathione
5. activity of Ggt5 [PMID 34088745]
   is causally upstream of or within step 6 (lymphocyte migration) [PMID 34088745]
6. lymphocyte migration
   P2RY8-expressing cells to P2RY8-expressing cells to
7. activity of Abcc1 [PMID 34088745]
   is causally upstream of or within step 8 (lymphocyte migration) [PMID 34088745]
8. lymphocyte migration
   P2RY8-expressing cells to P2RY8-expressing cells to

Gene products: Abcc1, Ggt5

Model: Abcc1, Ggt5 mouse PMID:34088745